Organism: Homo sapiens

Regulation collected from pathway and interaction resources:
CEBPB (CCAAT/enhancer-binding protein beta) represses transcription of [this gene product] [TransmiR; PMID 23724129]
HDAC1 (Histone deacetylase 1) represses transcription of [this gene product] [TransmiR; PMID 23724129]
HDAC2 (Histone deacetylase 2) represses transcription of [this gene product] [TransmiR; PMID 23724129]
LAMTOR5 (Ragulator complex protein LAMTOR5) represses transcription of [this gene product] [TransmiR; PMID 24464787]
MEF2A (Myocyte-specific enhancer factor 2A) induces transcription of [this gene product] [TransmiR; PMID 25336633]
MEF2C (Myocyte-specific enhancer factor 2C) induces transcription of [this gene product] [TransmiR; PMID 25336633]
NFKB1 (Nuclear factor NF-kappa-B p105 subunit) represses transcription of [this gene product] [TransmiR; PMID 23724129]
RELA (Transcription factor p65) induces transcription of [this gene product] [TransmiR; PMID 26268439]
SIRT1 (NAD-dependent protein deacetylase sirtuin-1) represses transcription of [this gene product] [TransmiR; PMID 23724129]
SMAD3 (SMAD family member 3) induces transcription of [this gene product] [TransmiR; PMID 24636986]
SMAD4 (SMAD family member 4) induces transcription of [this gene product] [TransmiR; PMID 24636986]
TGFB1 (Transforming growth factor beta-1 proprotein) induces transcription of [this gene product] [TransmiR; PMID 25266660]

Target: hsa-miR-503
Identifier: MIMAT0002874